MNXR170536: mRNA m(6)A methyltransferase

Reaction: an adenosine in mRNA (MNXM1090464) + S-adenosyl-L-methionine (MNXM1363767) = an N(6)-methyladenosine in mRNA (MNXM1090466) + S-adenosyl-L-homocysteine (MNXM1102167)
Not balanced or not checked.
Compounds:
- an adenosine in mRNA (MNXM1090464; rheaG:12414)
- S-adenosyl-L-methionine (MNXM1363767; chebi:59789), C15H23N6O5S, charge 1, SMILES C[S+](CC[C@H]([NH3+])C(=O)[O-])C[C@H]1O[C@@H](N2C=NC3=C2N=CN=C3N)[C@H](O)[C@@H]1O
- an N(6)-methyladenosine in mRNA (MNXM1090466; rheaG:12417)
- S-adenosyl-L-homocysteine (MNXM1102167; chebi:57856), C14H20N6O5S, charge 0, SMILES NC1=NC=NC2=C1N=CN2[C@@H]1O[C@H](CSCC[C@H]([NH3+])C(=O)[O-])[C@@H](O)[C@H]1O
EC numbers: 2.1.1.348 (mRNA m(6)A methyltransferase)

The same reaction in each source database:
- Rhea 55584: an adenosine in mRNA + S-adenosyl-L-methionine = an N(6)-methyladenosine in mRNA + S-adenosyl-L-homocysteine + H(+)
